Steroid metabolism in Bos taurus (Bovine)

Class: Steroid metabolism

Member: Aldo-keto reductase family 1 member C4, gene AKR1C4, UniProt P52898, EC 1.1.1.-, 1.1.1.209, 1.1.1.210, 1.1.1.51, 1.1.1.53, 1.1.1.62, 1.1.1.357, 1.1.1.225
  a 3-oxosteroid + NADPH + H(+) => a 3alpha-hydroxysteroid + NADP(+) [RHEA:34783]
  5alpha-pregnane-3,20-dione + NADPH + H(+) => 3alpha-hydroxy-5alpha-pregnan-20-one + NADP(+) [RHEA:84155]
  3alpha-hydroxy-5alpha-pregnan-20-one + NADPH + H(+) => 3alpha,20alpha-dihydroxy-5alpha-pregnane + NADP(+) [RHEA:84159]
  5alpha-pregnane-3,20-dione + NADPH + H(+) => 20alpha-hydroxy-5alpha-pregnane-3-one + NADP(+) [RHEA:84163]
  20alpha-hydroxy-5alpha-pregnane-3-one + NADPH + H(+) => 3alpha,20alpha-dihydroxy-5alpha-pregnane + NADP(+) [RHEA:84187]
  5beta-pregnan-3,20-dione + NADPH + H(+) => 3alpha-hydroxy-5beta-pregnan-20-one + NADP(+) [RHEA:69016]
  3alpha-hydroxy-5beta-pregnan-20-one + NADPH + H(+) => 3alpha,20alpha-dihydroxy-5beta-pregnane + NADP(+) [RHEA:84175]
  5beta-pregnan-3,20-dione + NADPH + H(+) => 20alpha-hydroxy-5beta-pregnan-3-one + NADP(+) [RHEA:42168]
  20alpha-hydroxy-5beta-pregnan-3-one + NADPH + H(+) => 3alpha,20alpha-dihydroxy-5beta-pregnane + NADP(+) [RHEA:84183]
  5alpha-dihydrodeoxycorticosterone + NADPH + H(+) => 3alpha,21-dihydroxy-5alpha-pregnane-20-one + NADP(+) [RHEA:84143]
  17beta-hydroxy-5alpha-androstan-3-one + NADPH + H(+) => 5alpha-androstane-3alpha,17beta-diol + NADP(+) [RHEA:42116]
  17beta-hydroxy-5alpha-androstan-3-one + NADPH + H(+) => 5alpha-androstane-3beta,17beta-diol + NADP(+) [RHEA:16297]
  5alpha-dihydrotestosterone sulfate + NADPH + H(+) => (3alpha,5alpha,17beta)-3-hydroxy-androstan-17-yl sulfate + NADP(+) [RHEA:53136]
  5alpha-dihydrotestosterone sulfate + NADPH + H(+) => (3beta,5alpha,17beta)-3-hydroxyandrostan-17-yl sulfate + NADP(+) [RHEA:53120]
  5alpha-dihydrotestosterone 17-O-(beta-D-glucuronate) + NADPH + H(+) => 3alpha-hydroxy-5alpha-androstane 17-O-(beta-D-glucuronate) + NADP(+) [RHEA:53112]
  5alpha-androstan-3,17-dione + NADPH + H(+) => androsterone + NADP(+) [RHEA:20377]
  androst-4-ene-3,17-dione + NADPH + H(+) => testosterone + NADP(+) [RHEA:14981]
  5alpha-androstan-3,11,17-trione + NADPH + H(+) => 3alpha-hydroxy-5alpha-androstan-11,17-dione + NADP(+) [RHEA:85551]
  5alpha-androstan-3,11,17-trione + NADPH + H(+) => 3beta-hydroxy-5alpha-androstan-11,17-dione + NADP(+) [RHEA:85555]
  17beta-hydroxy-5alpha-androstan-3,11-dione + NADPH + H(+) => 3alpha,17beta-dihydroxy-5alpha-androstan-11-one + NADP(+) [RHEA:85559]
  17beta-hydroxy-5alpha-androstan-3,11-dione + NADPH + H(+) => 3beta,17beta-dihydroxy-5alpha-androstan-11-one + NADP(+) [RHEA:85563]
  estrone + NADPH + H(+) => 17beta-estradiol + NADP(+) [RHEA:24616]
  progesterone + NADPH + H(+) => (20S)-hydroxypregn-4-en-3-one + NADP(+) [RHEA:42112]
  5alpha-androstane-3alpha,17beta-diol + NAD(+) = androsterone + NADH + H(+) [RHEA:42124]
  chlordecone alcohol + NADP(+) = chlordecone + NADPH + H(+) [RHEA:14401]
  testosterone + NAD(+) = androst-4-ene-3,17-dione + NADH + H(+) [RHEA:14929]
  5alpha-androstane-3alpha,17beta-diol + NAD(+) = 17beta-hydroxy-5alpha-androstan-3-one + NADH + H(+) [RHEA:42004]
  17beta-estradiol + NAD(+) = estrone + NADH + H(+) [RHEA:24612]
  (20S)-hydroxypregn-4-en-3-one + NAD(+) = progesterone + NADH + H(+) [RHEA:42108]
  Location: Cytoplasm, cytosol
  Evidence for the pathway: by similarity
Member: NADPH:adrenodoxin oxidoreductase, mitochondrial, gene FDXR, UniProt P08165, EC 1.18.1.6
  2 reduced [adrenodoxin] + NADP(+) + H(+) = 2 oxidized [adrenodoxin] + NADPH [RHEA:42312] PMID:7811729
  2 reduced [2Fe-2S]-[ferredoxin] + NADP(+) + H(+) = 2 oxidized [2Fe-2S]-[ferredoxin] + NADPH [RHEA:20125]
  Cofactors: FAD
  Location: Mitochondrion inner membrane; Peripheral membrane protein
  Function: Serves as the first electron transfer protein in all the mitochondrial P450 systems including cholesterol side chain cleavage in all steroidogenic tissues, steroid 11-beta hydroxylation in the adrenal cortex, 25-OH-vitamin D3-24 hydroxylation in the kidney, and sterol C-27 hydroxylation in the liver (PubMed:7811729). Also acts as a ferredoxin--NADP(+) reductase essential for coenzyme Q biosynthesis: together with FDX2, transfers the electrons required for the hydroxylation reaction performed by COQ6 (By similarity).
  Evidence for the pathway: experimental (PMID:7811729)
Member: 11-beta-hydroxysteroid dehydrogenase type 2, gene HSD11B2, UniProt O77667, EC 1.1.1.-
  an 11beta-hydroxysteroid + NAD(+) => an 11-oxosteroid + NADH + H(+) [RHEA:53116] PMID:10822012, PMID:17470521, PMID:26519454
  corticosterone + NAD(+) => 11-dehydrocorticosterone + NADH + H(+) [RHEA:42204] PMID:10822012
  cortisol + NAD(+) => cortisone + NADH + H(+) [RHEA:50208] PMID:10822012, PMID:17470521, PMID:26519454
  11beta,17beta-dihydroxyandrost-4-ene-3-one + NAD(+) => 17beta-hydroxyandrost-4-ene-3,11-dione + NADH + H(+) [RHEA:69368]
  11beta-hydroxyandrost-4-ene-3,17-dione + NAD(+) => androst-4-ene-3,11,17-trione + NADH + H(+) [RHEA:69408]
  7-oxocholesterol + NADPH + H(+) => 7beta-hydroxycholesterol + NADP(+) [RHEA:68656]
  Regulation: Inhibited by glycyrrhetinic acid, carbenoloxone, 11-alpha-OH-progesterone and 11-beta-OH-progesterone.
  Location: Microsome. Endoplasmic reticulum
  Function: Catalyzes the conversion of biologically active 11beta-hydroxyglucocorticoids (11beta-hydroxysteroid) such as cortisol, to inactive 11-ketoglucocorticoids (11-oxosteroid) such as cortisone, in the presence of NAD(+) (PubMed:10822012, PubMed:17470521, PubMed:26519454). Functions as a dehydrogenase (oxidase), thereby decreasing the concentration of active glucocorticoids, thus protecting the nonselective mineralocorticoid receptor from occupation by glucocorticoids (PubMed:10822012). Affinity towards corticosterone is higher than cortisol or dexamethasone (PubMed:10822012). Plays an important role in maintaining glucocorticoids balance during preimplantation and protects the fetus from excessive maternal corticosterone exposure (By similarity). Catalyzes the oxidation of 11beta-hydroxytestosterone (11beta,17beta-dihydroxyandrost-4-ene-3-one) to 11-ketotestosterone (17beta-hydroxyandrost-4-ene-3,11-dione), a major bioactive androgen. Catalyzes the conversion of 11beta-hydroxyandrostenedione (11beta-hydroxyandrost-4-ene-3,17-dione) to 11-ketoandrostenedione (androst-4-ene-3,11,17-trione), which can be further metabolized to 11-ketotestosterone. Converts 7-beta-25-dihydroxycholesterol to 7-oxo-25-hydroxycholesterol in vitro. 7-beta-25-dihydroxycholesterol (not 7-oxo-25-hydroxycholesterol) acts as ligand for the G protein-coupled receptor (GPCR) Epstein-Barr virus-induced gene 2 (EBI2) and may thereby regulate immune cell migration (By similarity). May protect ovulating oocytes and fertilizing spermatozoa from the adverse effects of cortisol (PubMed:17470521, PubMed:26519454). Catalyzes the conversion of 7-beta-hydroxycholesterol into 7-ketocholesterol (7-oxocholesterol), a precursor of 7-keto,27-hydroxycholesterol, which activates smoothened (SMO) and the smoothened signaling pathway (By similarity).
  Evidence for the pathway: curator inference
Member: 3-hydroxyacyl-CoA dehydrogenase type-2, gene HSD17B10, UniProt O02691, EC 1.1.1.35, 1.1.1.62, 1.1.1.239, 1.1.1.178, 1.1.1.53, 1.1.1.159
  a (3S)-3-hydroxyacyl-CoA + NAD(+) <=> a 3-oxoacyl-CoA + NADH + H(+) [RHEA:22432]
  (2S,3S)-3-hydroxy-2-methylbutanoyl-CoA + NAD(+) => 2-methyl-3-oxobutanoyl-CoA + NADH + H(+) [RHEA:13281]
  testosterone + NAD(+) => androst-4-ene-3,17-dione + NADH + H(+) [RHEA:14929]
  17beta-hydroxy-5alpha-androstan-3-one + NADH + H(+) => 5alpha-androstane-3alpha,17beta-diol + NAD(+) [RHEA:42004]
  17beta-estradiol + NAD(+) => estrone + NADH + H(+) [RHEA:24612]
  cholate + NAD(+) => 3alpha,12alpha-dihydroxy-7-oxo-5beta-cholanate + NADH + H(+) [RHEA:19409]
  (3S)-3-hydroxybutanoyl-CoA + NAD(+) <=> acetoacetyl-CoA + NADH + H(+) [RHEA:30799]
  (3S)-hydroxyoctanoyl-CoA + NAD(+) <=> 3-oxooctanoyl-CoA + NADH + H(+) [RHEA:31195]
  (3S)-hydroxyhexadecanoyl-CoA + NAD(+) <=> 3-oxohexadecanoyl-CoA + NADH + H(+) [RHEA:31159]
  17beta-hydroxy-5alpha-androstan-3-one + NAD(+) => 5alpha-androstan-3,17-dione + NADH + H(+) [RHEA:41992]
  5alpha-pregnan-20beta-ol-3-one + NAD(+) => 5alpha-pregnane-3,20-dione + NADH + H(+) [RHEA:42008]
  3alpha-hydroxy-5alpha-pregnan-20-one + NAD(+) => 5alpha-pregnane-3,20-dione + NADH + H(+) [RHEA:41980]
  cortisone + NAD(+) => 17alpha-hydroxypregn-4-en-3,11,20-trione-21-al + NADH + H(+) [RHEA:42016]
  11-dehydrocorticosterone + NAD(+) => pregn-4-ene-3,11,20,21-tetraone + NADH + H(+) [RHEA:42020]
  cortisol + NAD(+) => 11beta,17alpha-dihydroxypregn-4-ene-3,20,21-trione + NADH + H(+) [RHEA:42012]
  chenodeoxycholate + NAD(+) => 7-oxolithocholate + NADH + H(+) [RHEA:42036]
  ursodeoxycholate + NAD(+) => 7-oxolithocholate + NADH + H(+) [RHEA:42028]
  3beta,7beta-dihydroxy-5beta-cholan-24-oate + NAD(+) => 3beta-hydroxy-7-oxo-5beta-cholan-24-oate + NADH + H(+) [RHEA:42024]
  Location: Mitochondrion. Mitochondrion matrix, mitochondrion nucleoid
  Evidence for the pathway: by similarity
